MNXR159029: Beta-ketoacyl CoA thiolase (12:3 3-oxo-(5Z,8Z,11Z))

Reaction: 3-oxo-(5Z,8Z,11Z)-dodecatrienoyl-CoA + CoA = (3Z,6Z,9Z)-decatrienoyl-CoA + acetyl-CoA
Not balanced or not checked.

The same reaction in each source database:
- BiGG KAT123_3OXO5Z8Z11Z_m (Beta-ketoacyl CoA thiolase (12:3 3-oxo-(5Z,8Z,11Z))): Acetyl-CoA + (3Z,6Z,9Z)-decatrienoyl-CoA = Coenzyme A + 3-oxo-(5Z,8Z,11Z)-dodecatrienoyl-CoA
